Candidate Homo sapiens genes, from OCR of the figure and alias matching: RAB7A, CD4, CX3CR1, CD14, CCR2, CCL2, CXCL9, CCR7, CD80, CD86, CD83, CCL19, CCL18, CCL21, FOXP3

Caption: Summarized pathogenesis of Giant Cell Arterits (GCA). Step 1: an undefined danger signal activates vascular dendritic cells (DC) that then acquire a mature phenotype (CD83+CD80/86+CCR7+MHC-IIhigh) and produce chemokines (CCL18, CCL19, CCL20 and CCL21), leading to the recruitment of CCR6+CD161+CD4+ T cells. Step 2: CD4+ T cells are activated by DCs and polarize into Th1 and Th17 cells through the effect of IL-12, IL-23, IL-6 and IL-1β, which are produced by activated DC. Th1 and Th17 lymphocytes release IFN-γ and IL-17, respectively. Step 3: IFN-γ induces the activation of vascular smooth muscle cells (VSMC) in the media and enables them to produce chemokines (CCL2, CXCL9, CXCL10, CXCL11), which trigger the recruitment of additional T cells (CD4+ and CD8+) and monocytes. Monocytes differentiate into macrophages and merge into multinucleated giant cells, the hallmark of GCA. Step 4: vascular remodeling is characterized by the destruction of the internal elastic lamina and the proliferation and migration of VSMC into the intima. Macrophages play a key role in this process through the release of several factors such as Platelet-Derived Growth Factor (PDGF), reactive oxygen species (ROS), Matrix metalloproteinase-9 (MMP-9), IL-6, IL-1β, Granulocyte-Macrophage Colony-Stimulating Factor (GM-CSF) and TNF-α, which contribute to tissue damage and intimal hyperplasia. Likewise, VSMCs and endothelial cells release ET-1, which stimulates VSMC migration and proliferation and thus induces intimal hyperplasia. Moreover, macrophages and VSMCs also produce vascular endothelial growth factor (VEGF), which is responsible for neoangiogenesis and promotes a local inflammatory response. A cellular transition from VSMC to a myofibroblast phenotype is observed, and the accumulation of these cells in the neo-intima leads to vascular occlusion, which is responsible for ischemic complications of GCA. (A–E) Mechanisms involved in the maintenance of vascular inflammation. (A): Programmed death-ligand 1 (PDL-1) defect on antigen-presenting cell surface leads to the persistent activity of T cells and contributes to hyperplasia and neoangiogenesis. (B): IL-6, which is a pro-inflammatory cytokine implicated in the GCA pathogenesis, impairs Tregs’ function, decreases their frequency and promotes the shift to a Treg deficiency in exon 2 of FoxP3 that is prone to producing IL-17. (C): In addition to their role in the recruitment of monocytes and vascular remodeling, VSMC differentiate into myofibroblasts, which also participate in the maintenance of Th1 and Tc1 polarizations. Moreover, myofibroblasts have an important capacity to produce extracellular matrix proteins (COL: collagen, FN: fibronectin) that contribute to the rigidification of the vascular wall. (D): GM-CSF is produced by CD4 T cells, macrophages, VSMC and endothelial cells. GM-CSF-Receptor-α is highly expressed in GCA lesions, and an autocrine amplification loop takes place. GM-CSF is involved in cell differentiation, vascular inflammation and vascular remodeling. (E): T cells and resident cells of the arterial wall, like endothelial cells, communicate via the NOTCH pathway. The ligation of Notch 1 to Jagged 1 decreases the polarization Th1/Th17. Otherwise, in CD8+Treg cells, aberrant Notch 4 signaling drives the suppression of RAB7A involved in the exosomal release of NOX2.
Paper: New Insights into the Pathogenesis of Giant Cell Arteritis: Mechanisms Involved in Maintaining Vascular Inflammation. Hélène Greigert, et al. J Clin Med. 2022 May;11(10):2905. PMC9143803, F2
Pathway figure: New Insights into the Pathogenesis of Giant Cell Arteritis: Mechanisms Involved in Maintaining Vascular Inflammation
